microRNA: hsa-miR-372-3p
Species: Homo sapiens
Database: DIANA-TarBase

Experimentally supported targets (3):
RHOC, TGFBR2, VEGFA
